Pathway: S-adenosylmethioninamine biosynthesis
Organism: Xylella fastidiosa (strain 9a5c)

Class: Amine and polyamine biosynthesis

Sub-pathway: S-adenosylmethioninamine from S-adenosyl-L-methionine
Step 1 of 1: S-adenosylmethionine decarboxylase proenzyme, gene speD (XF_1539), UniProt Q9PD40, EC 4.1.1.50
  S-adenosyl-L-methionine + H(+) = S-adenosyl 3-(methylsulfanyl)propylamine + CO2 [RHEA:15981]
  Cofactors: pyruvate
  Function: Catalyzes the decarboxylation of S-adenosylmethionine to S-adenosylmethioninamine (dcAdoMet), the propylamine donor required for the synthesis of the polyamines spermine and spermidine from the diamine putrescine.
  Evidence for the pathway: by sequence model
